PQBP1 mutation
KEGG variant 10084v1, Homo sapiens
Type: Loss of function
Gene: PQBP1  polyglutamine-binding protein 1 isoform 1

Variations
mutations; OmimVar: 300463

Networks
Spliceosome (nt06547)

Diseases
Renpenning syndrome (H01913)

References
Lenski C et al. Novel truncating mutations in the polyglutamine tract binding protein 1 gene (PQBP1) cause Renpenning syndrome and X-linked mental retardation in another family with microcephaly. Am J Hum Genet 74:777-80 (2004) doi:10.1086/383205
